# Piperideine + trans-Cinnamate + Benzoyl-CoA <=> Lobelanine + CoA
KEGG reaction R08423

## Equation
Piperideine + trans-Cinnamate + Benzoyl-CoA <=> Lobelanine + CoA

## Compounds
- CoA (C00010, C21H36N7O16P3S)
- trans-Cinnamate (C00423, C9H8O2)
- Benzoyl-CoA (C00512, C28H40N7O17P3S)
- Piperideine (C06181, C5H9N)
- Lobelanine (C10157, C22H25NO2)

## Substrate-product pairs
- Piperideine / Lobelanine (RC02213)

## Pathways
- Tropane, piperidine and pyridine alkaloid biosynthesis (map00960)
- Biosynthesis of secondary metabolites (map01110)

## Comment
- multi-step reaction
